# Glipizide and metformin hydrochloride
KEGG drug D10265
Also called: Metaglip (TN)

[Properties]
Component: Glipizide, Metformin hydrochloride

[Efficacy]
Antidiabetic

[Diseases]
Type 2 diabetes mellitus

[Class]
Antidiabetic agent
DG02044  Hypoglycemic agent
DG03033  Combination of metformin and sulfonylurea

[Products]
GLIPIZIDE AND METFORMIN HCL (Chartwell RX), GLIPIZIDE AND METFORMIN HCL (Heritage Pharmaceuticals Inc. d/b/a Avet Pharmaceuticals), GLIPIZIDE AND METFORMIN HCL (Proficient Rx LP), GLIPIZIDE AND METFORMIN HCL (REMEDYREPACK), GLIPIZIDE AND METFORMIN HYDROCHLORIDE (A-S Medication Solutions), GLIPIZIDE AND METFORMIN HYDROCHLORIDE (AvKARE), GLIPIZIDE AND METFORMIN HYDROCHLORIDE (REMEDYREPACK), GLIPIZIDE AND METFORMIN HYDROCHLORIDE (REMEDYREPACK), GLIPIZIDE AND METFORMIN HYDROCHLORIDE (Teva Pharmaceuticals USA), GLIPIZIDE AND METFORMIN HYDROCHLORIDE (Zydus Lifesciences Limited), GLIPIZIDE AND METFORMIN HYDROCHLORIDE (Zydus Pharmaceuticals USA)

[Classification]
Anatomical Therapeutic Chemical (ATC) classification > A ALIMENTARY TRACT AND METABOLISM > A10 DRUGS USED IN DIABETES > A10B BLOOD GLUCOSE LOWERING DRUGS, EXCL. INSULINS > A10BD Combinations of oral blood glucose lowering drugs > A10BD02 Metformin and sulfonylureas
USP drug classification > Blood Glucose Regulators > Antidiabetic Combinations > Glipizide/ Metformin Hydrochloride
Drug groups > Antidiabetic agent > DG02044  Hypoglycemic agent > DG03033  Combination of metformin and sulfonylurea
Drug classes > Antidiabetic agent > DG02044  Hypoglycemic agent

[Comment]
ATC code: A10BD02
Product: D10265<US>

[Cross-references]
PubChem: 163312296
